mef2ca (ZFIN:ZDB-GENE-980526-253)
Organism: Danio rerio
Type: Gene Ontology causal activity model

Annotated activities:
- mef2ca acts causally upstream of or within heart development [PMID 22750409]
- mef2ca acts causally upstream of or within cardiac muscle cell development [PMID 22750409]
- mef2ca acts causally upstream of or within bone morphogenesis [PMID 12588850]
- mef2ca acts causally upstream of or within cardiac muscle cell differentiation [PMID 22750409]
- mef2ca acts causally upstream of or within skeletal muscle myosin thick filament assembly [PMID 17537787]
- mef2ca acts causally upstream of or within ligamentous ossification [PMID 27789622]
- mef2ca acts causally upstream of or within regulation of osteoblast differentiation [PMID 27789622]
- mef2ca acts causally upstream of or within cartilage morphogenesis [PMID 9007254]
- mef2ca acts causally upstream of or within DNA-templated transcription [PMID 24844180]
- mef2ca acts causally upstream of or within heart formation [PMID 22750409]
- mef2ca acts causally upstream of or within positive regulation of transcription by RNA polymerase II [PMID 8951797]
- mef2ca has transcription cis-regulatory region binding [PMID 8951797]